Immune-initiated, complement-mediated erythrocyte destruction in cold agglutinin disease (CAD) and cold agglutinin syndrome (CAS)
Red Blood Cell Destruction in Autoimmune Hemolytic Anemia: Role of Complement and Potential New Targets for Therapy. Sigbjørn Berentsen, et al. Biomed Res Int. 2015;2015:363278. PMC4326213, Figure 3

Immune-initiated, complement-mediated erythrocyte destruction in cold agglutinin disease (CAD) and cold agglutinin syndrome (CAS). See text for further explanation. Black arrows: major pathway; gray/dotted arrows: minor pathway; CA: cold agglutinin; C: complement protein.

Text mining of the figure suggests these Homo sapiens genes: C2, C3, C5
